Ccm2: innate immunity interactions
Curated in InnateDB. Organism: Mus musculus.

Krit1 interacts with Ccm2 (physical association). coimmunoprecipitation, embryonic fibroblast cell line, PMID 16037064